Reaction catalysed:
- UDP-2-acetamido-2-deoxy-alpha-D-glucuronate + NAD(+) = UDP-2-acetamido-2-deoxy-alpha-D-ribo-hex-3-uluronate + NADH + H(+)
Rhea reactions: UDP-2-acetamido-2-deoxy-alpha-D-glucuronate + NAD(+) = UDP-2-acetamido-2-deoxy-alpha-D-ribo-hex-3-uluronate + NADH + H(+) (RHEA:33579)
Pathways recorded on its proteins:
- Bacterial outer membrane biogenesis; LPS O-antigen biosynthesis (1)

Swiss-Prot proteins (1 in 1 organisms):
- Pseudomonas aeruginosa (strain ATCC 15692 / DSM 22644 / CIP 104116 / JCM 14847 / LMG 12228 / 1C / PRS 101 / PAO1): wbpB (G3XD23)

This is EC 1.1.1.335, UDP-N-acetyl-2-amino-2-deoxyglucuronate dehydrogenase.
Class: Oxidoreductases (EC 1.-.-.-) > Acting on the CH-OH group of donors (EC 1.1.-.-) > With NAD(+) or NADP(+) as acceptor (EC 1.1.1.-)
Comments:
- This enzyme participates in the biosynthetic pathway for UDP-alpha-D-ManNAc3NAcA (UDP-2,3-diacetamido-2,3-dideoxy-alpha-D-mannuronic acid), an important precursor of B-band lipopolysaccharide.
- The enzymes from Pseudomonas aeruginosa serotype O5 and Thermus thermophilus form a complex with the the enzyme catalyzing the next step the pathway (EC 2.6.1.98).
- The enzyme also possesses an EC 1.1.99.2 activity, and utilizes the 2-oxoglutarate produced by EC 2.6.1.98 to regenerate the tightly bound NAD(+).
- The enzymes from Bordetella pertussis and Chromobacterium violaceum do not bind NAD(+) as tightly and do not require 2-oxoglutarate to function.
